MNXR130035: aldose reductase

Reaction: NADH (MNXM10) + 3-Cyanobenzaldehyde (MNXM164219) + H(+) (MNXM1) = 3-Cyanobenzyl alcohol (MNXM164220) + NAD(+) (MNXM8)
Mass and charge balanced.
Compounds:
- NADH (MNXM10; chebi:57945), C21H27N7O14P2, charge -2, SMILES NC(=O)C1=CN([C@@H]2O[C@H](COP(=O)([O-])OP(=O)([O-])OC[C@H]3O[C@@H](N4C=NC5=C4N=CN=C5N)[C@H](O)[C@@H]3O)[C@@H](O)[C@H]2O)C=CC1
- 3-Cyanobenzaldehyde (MNXM164219; sabiorkM:25838), C8H5NO, charge 0, SMILES N#CC1=CC(C=O)=CC=C1
- H(+) (MNXM1; mnx:PROTON), H, charge 1, SMILES [H+]
- 3-Cyanobenzyl alcohol (MNXM164220; sabiorkM:25858), C8H7NO, charge 0, SMILES N#CC1=CC(CO)=CC=C1
- NAD(+) (MNXM8; chebi:57540), C21H26N7O14P2, charge -1, SMILES NC(=O)C1=CC=C[N+]([C@@H]2O[C@H](COP(=O)([O-])OP(=O)([O-])OC[C@H]3O[C@@H](N4C=NC5=C4N=CN=C5N)[C@H](O)[C@@H]3O)[C@@H](O)[C@H]2O)=C1
EC numbers: 1.1.1.21 (aldose reductase)

The same reaction in each source database:
- SABIO-RK 10779: NADH + H+ + 3-Cyanobenzaldehyde = NAD+ + 3-Cyanobenzyl alcohol
